Relations of Homo sapiens NDUFS5 in Recon X, through Pathway Commons
These relations were computed from reaction records, so a cited paper may support only one of the underlying steps.

NDUFS5 catalyses a step that follows the step catalysed by ABAT [PMID 2925663, 7721088, 8155713, 8269919, 8786138, 9417993 and 1 more]; ALDH1B1 [PMID 7180843, 10453733, 11047755, 19185523, 19185524]; ALDH2 [PMID 7180843, 10453733, 11047755, 19185523, 19185524]; ALDH3A2 [PMID 7180843, 10453733, 11047755, 19185523, 19185524]; ALDH7A1 [PMID 7180843, 10453733, 11047755, 19185523, 19185524]; ALDH9A1 [PMID 7180843, 10453733, 11047755, 19185523, 19185524]; CFAP410 [PMID 340460, 2115809, 2923620, 3338458, 7180843, 8401296 and 8 more]; COQ3 [PMID 1965190, 7180843, 7380842, 10777520, 11051212, 19185523 and 1 more]; ENTPD1 [PMID 3081514, 7180843, 19185523, 19185524]; ENTPD3 [PMID 3081514, 7180843, 19185523, 19185524]; ENTPD8 [PMID 3081514, 7180843, 19185523, 19185524]; LEFTY1 [PMID 3597357, 7180843, 9214289, 19185523, 19185524]; MARK1 [PMID 340460, 2115809, 2923620, 3338458, 7180843, 8401296 and 8 more]; PFKL [PMID 340460, 2115809, 2923620, 3338458, 7180843, 8401296 and 8 more]; PFKM [PMID 340460, 2115809, 2923620, 3338458, 7180843, 8401296 and 8 more]; PFKP [PMID 340460, 2115809, 2923620, 3338458, 7180843, 8401296 and 8 more]; PYCR1 [PMID 3597357, 7180843, 9214289, 19185523, 19185524]; PYCR2 [PMID 3597357, 7180843, 9214289, 19185523, 19185524]; PYCR3 [PMID 3597357, 7180843, 9214289, 19185523, 19185524]; VNN1 [PMID 7180843, 10453733, 11047755, 19185523, 19185524]; VNN2 [PMID 7180843, 10453733, 11047755, 19185523, 19185524]; VNN3P [PMID 7180843, 10453733, 11047755, 19185523, 19185524].
NDUFS5 catalyses a step that precedes the step catalysed by ABAT [PMID 2925663, 7721088, 8155713, 8269919, 8786138, 9417993 and 1 more]; ALDH1B1 [PMID 7180843, 10453733, 11047755, 19185523, 19185524]; ALDH2 [PMID 7180843, 10453733, 11047755, 19185523, 19185524]; ALDH3A2 [PMID 7180843, 10453733, 11047755, 19185523, 19185524]; ALDH7A1 [PMID 7180843, 10453733, 11047755, 19185523, 19185524]; ALDH9A1 [PMID 7180843, 10453733, 11047755, 19185523, 19185524]; CFAP410 [PMID 340460, 2115809, 2923620, 3338458, 7180843, 8401296 and 8 more]; ENTPD1 [PMID 3081514, 7180843, 19185523, 19185524]; ENTPD3 [PMID 3081514, 7180843, 19185523, 19185524]; ENTPD8 [PMID 3081514, 7180843, 19185523, 19185524]; LEFTY1 [PMID 3597357, 7180843, 9214289, 19185523, 19185524]; MARK1 [PMID 340460, 2115809, 2923620, 3338458, 7180843, 8401296 and 8 more]; PFKL [PMID 340460, 2115809, 2923620, 3338458, 7180843, 8401296 and 8 more]; PFKM [PMID 340460, 2115809, 2923620, 3338458, 7180843, 8401296 and 8 more]; PFKP [PMID 340460, 2115809, 2923620, 3338458, 7180843, 8401296 and 8 more]; PYCR1 [PMID 3597357, 7180843, 9214289, 19185523, 19185524]; PYCR2 [PMID 3597357, 7180843, 9214289, 19185523, 19185524]; PYCR3 [PMID 3597357, 7180843, 9214289, 19185523, 19185524]; VNN1 [PMID 7180843, 10453733, 11047755, 19185523, 19185524]; VNN2 [PMID 7180843, 10453733, 11047755, 19185523, 19185524]; VNN3P [PMID 7180843, 10453733, 11047755, 19185523, 19185524].
NDUFS5 controls consumption of 4-Aminobutanoate [PMID 2925663, 8155713, 8269919, 8786138, 9417993]; 4-ammoniobutanal [PMID 2925663, 8155713, 8269919, 8786138, 9417993]; coenzyme Q10 [PMID 7180843, 9878551, 11695836, 12231006, 12837546, 14741580 and 5 more].
NDUFS5 controls production of 4-Aminobutanoate [PMID 2925663, 8155713, 8269919, 8786138, 9417993]; 4-ammoniobutanal [PMID 2925663, 8155713, 8269919, 8786138, 9417993]; ubiquinol-10 [PMID 7180843, 19185523, 19185524].
NDUFS5 is in a complex with NDUFA1 [PMID 12611891, 14681455, 15317750, 16756485, 16828051, 24344204 and 1 more]; NDUFA10 [PMID 12611891, 14681455, 15317750, 16756485, 16828051, 24344204 and 1 more]; NDUFA11 [PMID 12611891, 14681455, 16756485, 16828051, 24344204, 30030361]; NDUFA12 [PMID 12611891, 14681455, 16756485, 16828051, 24344204, 30030361]; NDUFA13 [PMID 12611891, 14681455, 16756485, 16828051, 24344204, 30030361]; NDUFA2 [PMID 12611891, 12941961, 14681455, 16756485, 16828051, 24344204 and 1 more]; NDUFA3 [PMID 12611891, 14681455, 15317750, 16756485, 16828051, 24344204 and 1 more]; NDUFA4 [PMID 12611891]; NDUFA5 [PMID 12611891, 14681455, 16756485, 16828051, 24344204, 30030361]; NDUFA6 [PMID 12611891, 12941961, 14681455, 15317750, 16756485, 16828051 and 2 more]; NDUFA7 [PMID 12611891, 14681455, 16756485, 16828051, 24344204, 30030361]; NDUFA8 [PMID 12611891, 14681455, 15317750, 16756485, 16828051, 24344204 and 1 more]; NDUFA9 [PMID 12611891, 12941961, 14681455, 15317750, 16756485, 16828051 and 2 more]; NDUFAB1 [PMID 12611891, 14681455, 16756485, 16828051, 24344204, 30030361]; NDUFB1 [PMID 12611891, 14681455, 16756485, 16828051, 24344204, 30030361]; NDUFB10 [PMID 12611891, 14681455, 16756485, 16828051, 24344204, 30030361]; NDUFB2 [PMID 12611891, 14681455, 16756485, 16828051, 24344204, 30030361]; NDUFB3 [PMID 12611891, 14681455, 16756485, 16828051, 24344204, 30030361]; NDUFB4 [PMID 12611891, 14681455, 16756485, 16828051, 24344204, 30030361]; NDUFB5 [PMID 12611891, 14681455, 16756485, 16828051, 24344204, 30030361]; NDUFB6 [PMID 12611891, 12941961, 14681455, 16756485, 16828051, 24344204 and 1 more]; NDUFB7 [PMID 12611891, 14681455, 16756485, 16828051, 24344204, 30030361]; NDUFB8 [PMID 12611891, 14681455, 16756485, 16828051, 24344204, 30030361]; NDUFB9 [PMID 12611891, 14681455, 16756485, 16828051, 24344204, 30030361]; NDUFC1 [PMID 12611891, 14681455, 15317750, 16756485, 16828051, 24344204 and 1 more].
NDUFS5 is in a complex with NDUFC2 [PMID 12611891, 14681455, 16756485, 16828051, 24344204, 30030361]; NDUFS1 [PMID 12611891, 14681455, 16756485, 16828051, 24344204, 30030361]; NDUFS2 [PMID 12611891, 12941961, 14681455, 16756485, 16828051, 24344204 and 1 more]; NDUFS3 [PMID 12611891, 12941961, 14681455, 16756485, 16828051, 24344204 and 1 more]; NDUFS4 [PMID 12611891, 12941961, 14681455, 16756485, 16828051, 24344204 and 1 more]; NDUFS6 [PMID 12611891, 14681455, 16756485, 16828051, 24344204, 30030361]; NDUFS7 [PMID 12611891, 12941961, 14681455, 16756485, 16828051, 24344204 and 1 more]; NDUFS8 [PMID 12611891, 14681455, 16756485, 16828051, 24344204, 30030361]; NDUFV1 [PMID 12611891, 14681455, 16756485, 16828051, 24344204, 30030361]; NDUFV2 [PMID 12611891, 12941961, 14681455, 16756485, 16828051, 24344204 and 1 more]; NDUFV3 [PMID 12611891, 14681455, 16756485, 16828051, 24344204, 30030361]; TUSC3.